Organism: Bos taurus
Type: enzyme
General function: Involved in calcium ion binding
Specific function: Calcium-binding protein that plays a role in the regulation of numerous cellular processes, such as cell differentiation, cell division, cell proliferation, cell migration, thrombosis, angiogenesis, cardiac hypertrophy and apoptosis. Involved in bone marrow megakaryocyte differentiation by negatively regulating thrombopoietin-mediated signaling pathway. Participates in the endomitotic cell cycle of megakaryocyte, a form of mitosis in which both karyokinesis and cytokinesis are interrupted. Plays a role in integrin signaling by negatively regulating alpha-IIb/beta3 activation in thrombin-stimulated megakaryocytes preventing platelet aggregation. Up-regulates PTK2/FAK1 activity, and is also needed for the recruitment of PTK2/FAK1 to focal adhesions; it thus appears to play an important role in focal adhesion formation. Positively regulates cell migration on fibronectin in a CDC42-dependent manner, the effect being negatively regulated by PAK1. Functions as a negative regulator of stress activated MAP kinase (MAPK) signaling pathways. Down-regulates inositol 1,4,5-trisphosphate receptor-dependent calcium signaling. Involved in sphingosine kinase SPHK1 translocation to the plasma membrane in a N-myristoylation-dependent manner preventing TNF-alpha-induced apoptosis. Regulates serine/threonine-protein kinase PLK3 activity for proper completion of cell division progression. Plays a role in microtubule (MT) dynamics during neuronal development; disrupts the MT depolymerization activity of STMN2 attenuating NGF-induced neurite outgrowth and the MT reorganization at the edge of lamellipodia. Promotes cardiomyocyte hypertrophy via activation of the calcineurin/NFAT signaling pathway. Stimulates calcineurin PPP3R1 activity by mediating its anchoring to the sarcolemma. In ischemia-induced (pathological or adaptive) angiogenesis, stimulates endothelial cell proliferation, migration and microvessel formation by activating the PAK1 and ERK1/ERK2 signaling pathway. Promotes also cancer cell survival and proliferation. May regulate cell cycle and differentiation of spermatogenic germ cells, and/or differentiation of supporting Sertoli cells (By similarity).

Associated metabolites
Calcium

Protein: Calcium and integrin-binding protein 1 (gene CIB1, UniProt Q17QE5, BMDBP02723)